Histamine (cpd00312) in ModelSEED biochemistry

formula C5H11N3, charge 2, mass 112.0; SMILES [NH3+]CCc1c[nH]c[nH+]1; InChIKey NTYJJOPFIAHURM-UHFFFAOYSA-P

Synonyms: 1H-Imidazole-4-ethanamine; 2-(1H-imidazol-4-yl)ethanaminium; 2-(4-Imidazolyl)ethylamine; histaminium cation; peremin

KEGG C00388; MetaCyc HISTAMINE; ChEBI 58432; BiGG hista

Formed in:
- 2 H+ + L-Histidine => CO2 + Histamine (rxn00866, EC 4.1.1.22, 4.1.1.28)
- H+ [outside] + Histamine [outside] <=> H+ [inside] + Histamine [inside] (rxn05706)
- ADP + Phosphate + H+ => ATP + L-Glutamate + Histamine (rxn40941, EC 6.3.2.18)
Consumed in:
- H2O + O2 + Histamine => NH3 + H2O2 + H+ + Imidazole acetaldehyde (rxn01550, EC 1.4.3.22)
- Acetyl-CoA + Histamine <=> CoA + 2 H+ + 4-(beta-Acetylaminoethyl)imidazole (rxn01551, EC 2.3.1.-)
- ATP + L-Glutamate + Histamine <=> ADP + Phosphate + 2 H+ + N(alpha)-gamma-L-Glutamylhistamine (rxn01552, EC 6.3.2.18)
- ATP + L-Glutamate + Histamine <=> PPi + AMP + 2 H+ + N(alpha)-gamma-L-Glutamylhistamine (rxn01553, EC 6.3.2.18)
- S-Adenosyl-L-methionine + Histamine <=> S-Adenosyl-homocysteine + H+ + 3-Methylhistamine (rxn01554, EC 2.1.1.8)
- ATP + L-Glutamate + Histamine <=> N(alpha)-gamma-L-Glutamylhistamine + Products of ATP breakdown (rxn07458, EC 6.3.2.18)
- H2O + Histamine + O2- => NH3 + H2O2 + H+ + Imidazole acetaldehyde (rxn28876, EC 1.4.3.22)
- S-Adenosyl-L-methionine + Histamine => S-Adenosyl-homocysteine + H+ (rxn44609, EC 2.1.1.8)
- NADPH + O2 + H+ + Histamine => H2O + NADP + N-hydroxyhistamine (rxn48121, EC 1.14.13.M66)
- Histamine + L-glutaminyl-[protein] <=> NH3 + 5-histaminyl-L-glutamyl-[protein] (rxn56114)